ICI D8731
Rattus norvegicus, Comparative Toxicogenomics Database, MeSH C081112

Effects on cell and tissue processes:
- ICI D8731 results in decreased regulation of blood pressure, in Cardiovascular System (PMID 8586805)
- ICI D8731 results in decreased regulation of organ growth, in Heart (PMID 8586805)
